Caption: A pathway depicting genetic control of ventral furrow and anterior midgut invagination and a role in that network for mechanical cues. Snail expression is responsible for the mechanical cues produced by the first phase of myosin II contraction. Strain within the epithelium may redirect actomyosin to the apical cap and activate fog signaling which act during the second, Twist-dependent phase to stabilize actomyosin contractions and drive epithelial folding. Furrowing and invagination in Twist mutants can be rescued by exogenously applied strain either by laser ablation or by physical indentation. In the case of invagination-rescued anterior midgut differentiation, larval development was also reported to be rescued.
Paper: The interplay between cell signaling and mechanics in developmental processes. Callie Johnson Miller, et al. Nat Rev Genet. ;14(10):733-744. PMC4056017, F3
Pathway figure: The interplay between cell signaling and mechanics in developmental processes
